Ortholog: dye decolorizing peroxidase
KEGG ortholog K15733
EC: 1.11.1.19

[Functional classification]
  KEGG Orthology (KO) > Not Included in Pathway or Brite > Unclassified: metabolism > Enzymes with EC numbers
  Enzymes > 1. Oxidoreductases > 1.11  Acting on a peroxide as acceptor > 1.11.1  Peroxidases > 1.11.1.19  dye decolorizing peroxidase

[Cross-references]
  COG: COG2837

[References]
  van Bloois E et al. A robust and extracellular heme-containing peroxidase from Thermobifida fusca as prototype of a bacterial peroxidase superfamily. Appl Microbiol Biotechnol 86:1419-30 (2010) PMID:19967355
